Pathway figure: PDE5 inhibitors enhance the lethality of pemetrexed through inhibition of multiple chaperone proteins and via the actions of cyclic GMP and nitric oxide
Paper: PDE5 inhibitors enhance the lethality of pemetrexed through inhibition of multiple chaperone proteins and via the actions of cyclic GMP and nitric oxide. Laurence Booth, et al. Oncotarget. 2017 Jan 3;8(1):1449-1468. PMC5352068, Figure 14
Text mining of the figure suggests these Homo sapiens genes: TSC2, STAT3, SOD2, MTOR, ULK1, BID, ATM, ATG13, EIF2A

Caption: As a thymidylate synthase inhibitor pemetrexed causes DNA damage and increases the levels of ZMP due to inhibition of AICAR. Sildenafil, as a PDE5 inhibitor, increases the levels of cGMP which activates PKG and subsequently leads to the generation of nitric oxide. Nitric oxide enhances the activation of ATM caused initially by DNA damage. ATM signals to activate the AMPK which is further allosterically activated by ZMP. Collectively this strong AMPK signal inactivates RAPTOR and TSC2 resulting in the inactivation of mTORC1 and mTORC2. Downstream of mTOR is the kinase ULK-1; the drug combination via AMPK promotes ULK-1 S317 phosphorylation which activates the kinase; the drug combination via mTOR inactivation reduces ULK-1 S757 phosphorylation which also activates the kinase. Activated ULK-1 phosphorylates ATG13 which is the key gate-keeper step in permitting autophagosome formation. Sildenafil-induced PKG signaling also acts to reduce the activities of multiple chaperone proteins which is augmented by DNA damage induced ATM signaling. Reduced HSP90 and HSP70 function lowers the activities of STAT3, STAT5, ERK1/2 and AKT that results in lower expression of ROS / RNS detoxifying enzymes such as TRX and SOD2. Reduced GRP78 function causes activation of PERK and subsequently eIF2α. Enhanced eIF2α signaling reduces the transcription of proteins with short half-lives such as c-FLIP-s, MCL-1 and BCL-XL, and enhances expression of Beclin1, DR4 and DR5. Thus the convergent actions of reduced HSP90 and HSP70 chaperone activity and eIF2α signaling lead to a profound reduction in the protein levels of c-FLIP-s, MCL-1 and BCL-XL which facilitates death receptor signaling through CD95, DR4 and DR5 to activate the extrinsic apoptosis pathway. Enhanced Beclin1 expression converges with elevated ATG13 phosphorylation to produce high levels of autophagosome formation that, when fused with lysosomes and releasing proteases into the cytosol, converges with the extrinsic apoptosis pathway to cleave BID and cause mitochondrial dysfunction. Tumor cell killing downstream of the mitochondrion was mediated by AIF and not caspases 3/7. The tumoricidal actions of AIF were facilitated by reduced HSP70 functionality as this chaperone can sequester AIF in the cytosol and prevent its translocation to the nucleus.
